Copper
Bos taurus, Comparative Toxicogenomics Database, MeSH D003300

Copper binds to protein:
- PRNP (PMID 14703517)
- SOD1 (PMID 16872838)

Copper analog binds to protein:
- ALB (PMID 26341650)

Interactions in context:
- Copper binds to and results in increased oxidation of and results in decreased activity of AKR1B1 protein (PMID 16615933)
- Copper promotes the reaction [AKR1B1 protein binds to AKR1B1 protein] (PMID 16615933)
- CRYAA protein inhibits the reaction [Copper promotes the reaction [AKR1B1 protein binds to AKR1B1 protein]] (PMID 16615933)
- CRYAA protein inhibits the reaction [Copper results in increased oxidation of and results in decreased activity of AKR1B1 protein] (PMID 16615933)
- [Copper binds to Organic Chemicals] which binds to ALB protein (PMID 17784750)
- [Copper co-treated with Ascorbic Acid co-treated with ALB protein] promotes the reaction [Glyoxal binds to imidazolone] (PMID 17390397)
- Copper promotes the reaction [Paraquat analog results in increased degradation of ALB protein] (PMID 12167315)
- [Tetracycline co-treated with Copper] results in increased degradation of ALB protein (PMID 11976059)
- CRYAA protein binds to and results in decreased activity of Copper (PMID 16615933)
- Copper inhibits the reaction [PON1 protein results in increased metabolism of Paraoxon] (PMID 24563030)
- Bicarbonates inhibits the reaction [Copper results in increased activity of SOD1 protein] (PMID 17070914)
- [Carbon Dioxide co-treated with Hydrogen Peroxide] promotes the reaction [Copper results in increased activity of SOD1 protein] (PMID 17070914)
- Carbonic Acid promotes the reaction [Copper results in increased activity of SOD1 protein] (PMID 17070914)
- Copper binds to and results in increased activity of SOD1 protein (PMID 17070914)
- [Copper co-treated with Zinc] binds to and results in increased activity of SOD1 protein (PMID 17070914)
- Edetic Acid inhibits the reaction [Copper binds to and results in increased activity of SOD1 protein] (PMID 17070914)
- Mercaptoethanol promotes the reaction [Copper results in increased activity of SOD1 protein] (PMID 17070914)
- Polyethylene Glycols promotes the reaction [Copper results in increased activity of SOD1 protein] (PMID 17070914)
- SOD1 protein results in increased susceptibility to [2-aminophenol co-treated with Copper] (PMID 11370671)
- [Copper binds to XDH protein] affects the reaction [XDH protein results in increased oxidation of Xanthine] (PMID 19578725)

Effects on cell and tissue processes:
- Copper analog results in increased cell death, in Myocytes, Cardiac, Cell Line (PMID 26341650)
- Copper affects positive regulation of male gonad development, in Genitalia, Male (PMID 24897786)
